Reaction: all-trans-zeaxanthin + 4 a reduced ferredoxin [iron-sulfur] cluster + 4 H(+) + 2 O2 = 4 an oxidized ferredoxin [iron-sulfur] cluster + all-trans-violaxanthin + 2 H2O
Mass and charge balanced.
Compounds:
- all-trans-zeaxanthin (MNXM1364630; chebi:27547), C40H56O2, charge 0, SMILES CC1=C(/C=C/C(C)=C/C=C/C(C)=C/C=C/C=C(C)/C=C/C=C(C)/C=C/C2=C(C)C[C@@H](O)CC2(C)C)C(C)(C)C[C@H](O)C1
- a reduced ferredoxin [iron-sulfur] cluster (MNXM169; metacycM:Reduced-ferredoxins), Fe2S2*8, charge 1, SMILES [*][*][Fe+2]1([*][*])[S-2][Fe+3]([*][*])([*][*])[S-2]1
- H(+) (MNXM1; mnx:PROTON), H, charge 1, SMILES [H+]
- O2 (MNXM735438; chebi:15379), O2, charge 0, SMILES O=O
- an oxidized ferredoxin [iron-sulfur] cluster (MNXM178; metacycM:Oxidized-ferredoxins), Fe2S2*8, charge 2, SMILES [*][*][Fe+3]1([*][*])[S-2][Fe+3]([*][*])([*][*])[S-2]1
- all-trans-violaxanthin (MNXM738452; chebi:35288), C40H56O4, charge 0, SMILES CC(/C=C/C=C(C)/C=C/[C@@]12O[C@]1(C)C[C@@H](O)CC2(C)C)=C\C=C\C=C(C)\C=C\C=C(C)\C=C\[C@@]12O[C@]1(C)C[C@@H](O)CC2(C)C
- H2O (WATER; mnx:WATER), H2O, charge 0, SMILES [H]O[H]

The same reaction in each source database:
- KEGG: Zeaxanthin + 4 Reduced ferredoxin + 4 H+ + 2 Oxygen <=> Violaxanthin + 4 Oxidized ferredoxin + 2 H2O
- MetaCyc: zeaxanthin + 4 a reduced ferredoxin [iron-sulfur] cluster + 4 H+ + 2 dioxygen => violaxanthin + 4 an oxidized ferredoxin [iron-sulfur] cluster + 2 H2O

Names: zeaxanthin,NADH:oxygen oxidoreductase; zeaxanthin epoxidase
EC numbers: 1.14.15.21 (zeaxanthin epoxidase)
Source identifiers: KEGG R10070, MetaCyc RXN-13193
MetaNetX MNXR113453
